Ndp mouse PMID:23201751
GO-CAM causal activity model. Organism: Mus musculus.

Activities:
1. activity of Ndp [direct assay: PMID 23201751]
   occurs in: progenitor cell [PMID 23201751]
   is causally upstream of or within smoothened signaling pathway [direct assay: PMID 23201751]

2. activity of Shh [mutant phenotype: PMID 23201751]
   occurs in: retina [PMID 23201751]
   is causally upstream of or within gene expression [mutant phenotype: PMID 23201751]

3. activity of Smo [direct assay: PMID 23201751]
   is causally upstream of or within gene expression [direct assay: PMID 23201751]

4. activity of Gli2 [mutant phenotype: PMID 23201751]
   is causally upstream of or within gene expression [mutant phenotype: PMID 23201751]

5. activity of Gli3 [mutant phenotype: PMID 23201751]
   is causally upstream of or within gene expression [mutant phenotype: PMID 23201751]

6. chromatin DNA binding, enabled by Gli2 [direct assay: PMID 23201751]
   occurs in: progenitor cell [PMID 23201751]

7. activity of Gli1 [direct assay: PMID 23201751]
   is causally upstream of or within smoothened signaling pathway [direct assay: PMID 23201751]

8. activity of Ndp [mutant phenotype: PMID 23201751]
   is causally upstream of or within cell population proliferation [mutant phenotype: PMID 23201751]

9. activity of Ndp [direct assay: PMID 23201751]
   is causally upstream of or within re-entry into mitotic cell cycle [direct assay: PMID 23201751]

10. activity of Ndp [direct assay: PMID 23201751]
   is causally upstream of or within gene expression [direct assay: PMID 23201751]
Other statements:
- Ndp
- Shh
- cell population proliferation
- gene expression
- molecular_function
- retina

Gene products: Gli1, Gli2, Gli3, Ndp, Shh, Smo